Enzyme: L-rhamnose 1-dehydrogenase (NADP+)
EC 1.1.1.377
Class: Oxidoreductases > Acting on the CH-OH group of donors > With NAD+ or NADP+ as acceptor
Systematic name: L-rhamnose:NADP+ 1-oxidoreductase

Reaction:
L-rhamnose + NADP+ = L-rhamnono-1,4-lactone + NADPH + H+

Reactions in KEGG:
L-Rhamnose + NADP+ <=> L-Rhamnono-1,4-lactone + NADPH + H+ (R10788)

Substrates:
L-rhamnose; NADP+

Products:
L-rhamnono-1,4-lactone; NADPH; H+

Pathways:
Fructose and mannose metabolism (map00051)
Metabolic pathways (map01100)
Microbial metabolism in diverse environments (map01120)

Comment:
The enzyme from the archaeon Thermoplasma acidophilum is part of the non-phosphorylative degradation pathway for L-rhamnose. The enzyme differs in cofactor specificity from EC 1.1.1.173, L-rhamnose 1-dehydrogenase, which is specific for NAD+.

Orthologs:
L-rhamnose 1-dehydrogenase (LRA1, K18337)

History:
EC 1.1.1.377 created 2014

References:
Kim SM et al. Characterization of NADP+-specific L-rhamnose dehydrogenase from the thermoacidophilic Archaeon Thermoplasma acidophilum. Extremophiles 16:447-54 (2012) PMID:22481639
